Pimaradiene (cpd03626) in ModelSEED biochemistry

formula C20H32, charge 0, mass 272.0; SMILES C=C[C@@]1(C)C=C2CC[C@H]3C(C)(C)CCC[C@]3(C)[C@H]2CC1; InChIKey XDSYKASBVOZOAG-RAUXBKROSA-N

Synonyms: 8(14),15-sandaracopimaradiene; [4aS-(4aalpha,4bbeta,7beta,10abeta)]-7-ethenyl-1,2,3,4,4a,4b,5,6,7,9,10,10a-dodecahydro-1,1,4a,7-tetramethylphenanthrene; sandaracopimara-8(14),15-diene

KEGG C06086; MetaCyc CPD-16927; ChEBI 8210

Formed in:
- Copalyl diphosphate => PPi + Pimaradiene (rxn04173)
- Copalyl diphosphate => PPi + Pimaradiene (rxn39681, EC 4.2.3.147)
Consumed in:
- Pimaradiene => Abietate (rxn03451)